Hydrazine-Containing Heterocycle Cytochalasan Derivatives From Hydrazinolysis of Extracts of a Desert Soil-Derived Fungus Chaetomium madrasense 375
Hydrazine-Containing Heterocycle Cytochalasan Derivatives From Hydrazinolysis of Extracts of a Desert Soil-Derived Fungus Chaetomium madrasense 375. Qingfeng Guo, et al. Front Chem. 2021;9:620589. PMC8097171, SF1

Plausible synthesis pathway of 1–2 (A) and 3 (B).
